BMPR2 (Homo sapiens): relations recorded in INOH
The pairs below are inferred automatically from reactions and complexes. Any citations are for those, not for the pair itself. Where INOH names a whole class, such as kinases, every member is listed, tested or not.

BMPR2 changes the state of AKT1 [PMID 13678960, 15996891, 16303314]; AKT2 [PMID 13678960, 15996891, 16303314]; AKT3 [PMID 13678960, 15996891, 16303314].
BMPR2 controls phosphorylation of AKT1 [PMID 15996891, 16303314]; AKT2 [PMID 15996891, 16303314]; AKT3 [PMID 15996891, 16303314].